# NR1H3 (nuclear receptor subfamily 1 group H member 3)

Organism: Homo sapiens
Source: TRRUST v2
Content: regulatory links found by sentence-based text mining and checked by hand

Activated targets (4):
- ABCA1 (ATP binding cassette subfamily A member 1): PMID 11264984, 16141411, 18580406, 19201410, 15171719
- ABCG1 (ATP binding cassette subfamily G member 1): PMID 16141411, 18580406
- ABCG4 (ATP binding cassette subfamily G member 4): PMID 16141411
- BHLHE40 (basic helix-loop-helix family member e40): PMID 19032342

Targets, direction not stated (1):
- CETP (cholesteryl ester transfer protein): PMID 18562803
